Drought escape (DE) via ABA-dependent pathway

Organism: Oryza sativa
Source: Plant Reactome R-OSA-9928995

Parent pathway: Mild drought

A mild water deficit triggers drought escape (DE), and earlier flowering enables the plant to complete its life cycle before the stress becomes too severe (Vicentini et al., 2023). The ABA-dependent pathway is important for the stimulation of DE in rice. In DE, ABA levels increase and induce the expression of bZIP23, which acts as a positive regulator of the DE response. bZIP23 feeds back on the regulation of flowering-time genes, inducing transcription of OsTOC1, Ehd1, Hd3a, and RFT1 and reducing that of Ghd7 (Du et al., 2018).
PMID: 29366830, 37147799

Steps (the source gives no order; links and order are inferred where one step's product is used by another):

(1) Expression of bZIP23 (ABA-dependent)
ABA activates the transcript levels of OsbZIP23 and OsbZIP23 functions to upregulate HD3a and RFT1 by repressing the transcript level of Ghd7 and inducing the flowering switch gene RID1 (Du et al., 2018).
Outputs: bZIP23
Location: nucleoplasm
Activators (+): ABA
Where:
  ABA = (+)-abscisate
PMID: 29366830
Followed by: step 7, step 2

(2) Expression of TOC1 (ABA-dependent)
ABA activates the transcript levels of OsbZIP23 and downstream gene OsTOC1. OsTOC1 promotes flowering under low water deficit by increasing the expression levels of HD3a and RFT1 (Du et al., 2018).
Outputs: TOC1 (PRR1)
Location: nucleoplasm
Activators (+): bZIP23
PMID: 29366830
Followed by: step 4

(3) Expression of Ehd2 (ABA-dependent)
Ehd2 acts as the master switch of flowering independently of the circadian clock. bZIP23 induces the expression of Ehd2 (RID1) (Du et al., 2018).
Outputs: Ehd2
Location: nucleoplasm
PMID: 29366830
Followed by: step 4

(4) Expression of florigens (ABA-dependent)
ABA-dependent drought escape induces the expression of florigens via Ehd1, Ehd2, and TOC1. Ghd7 negatively regulates the expression of Hd3a and RFT1 (Du et al., 2018).
Outputs: Florigens
Location: nucleoplasm
Activators (+): Ehd2 | TOC1 (PRR1)
Where:
  Florigens = any of Hd3a, RFT1
PMID: 29366830

(5) Expression of PhyB (ABA-dependent)
ABA directly represses the transcript levels of Ghd7 and PhyB, which may suppress Ehd1 and florigens (Hd3a and RFT1). PhyB also regulates Ghd7 (Du et al., 2018).
Outputs: PfrB (PHYB)
Location: nucleoplasm
Inhibitors (-): ABA
PMID: 29366830
Followed by: step 6, step 7

(6) Expression of Ehd1 (ABA-dependent)
ABA directly represses the transcript levels of Ghd7 and PhyB, which may suppress Ehd1 and florigens (Hd3a and RFT1). PhyB also regulates Ghd7 (Du et al., 2018).
Outputs: Ehd1
Location: nucleoplasm
Inhibitors (-): PfrB (PHYB)
PMID: 29366830

(7) Expression of Ghd7 (ABA-dependent)
ABA directly represses the transcript levels of Ghd7 and PhyB, which may suppress Ehd1 and florigens (Hd3a and RFT1). PhyB also regulates Ghd7 (Du et al., 2018).
Outputs: Ghd7
Location: nucleoplasm
Activators (+): PfrB (PHYB)
Inhibitors (-): bZIP23
PMID: 29366830

Members (8): BZIP23, EHD1, EHD2, GHD7, HD3A, PHYB, PRR1, RFT1